Ligand: BMS-599626
Type: synthetic organic

Targets:
1. epidermal growth factor receptor [EGFR] (inhibitor, inhibition; pIC50 7.5; human; PMID 19821562)
2. erb-b2 receptor tyrosine kinase 2 [ERBB2] (inhibitor, inhibition; pIC50 7.5; human; PMID 19821562)
3. erb-b2 receptor tyrosine kinase 4 [ERBB4] (inhibitor, inhibition; pIC50 6.7; human; PMID 19821562)